SNF4 (SGD:S000003083)
GO-CAM causal activity model. Organism: Saccharomyces cerevisiae S288C.

Annotated activities:
- SNF4 acts in regulation of transcription by RNA polymerase II [genetic interaction: PMID 2557546]
- SNF4 acts in autophagy [mutant phenotype: PMID 31962153]
- SNF4 acts in peroxisome organization [mutant phenotype: PMID 1355328]
- SNF4 acts in positive regulation of gluconeogenesis [mutant phenotype: PMID 2481228]
- SNF4 has protein serine/threonine kinase activator activity [genetic interaction: PMID 2557546]
Other statements:
- SNF4 (contributes to AMP-activated protein kinase activity) [mutant phenotype: PMID 7913470]
- SNF4 (located in cytoplasm) [direct assay: PMID 2481228]
- SNF4 (located in cytosol) [high throughput direct assay: PMID 26928762]
- SNF4 (located in nuclear envelope lumen) [direct assay: PMID 17237508]
- SNF4 (located in nucleus) [direct assay: PMID 2481228]
- SNF4 (located in plasma membrane) [direct assay: PMID 12562756]
- SNF4 (part of nucleotide-activated protein kinase complex) [physical interaction: PMID 9121458]